Possible Homo sapiens genes, matched automatically to the figure's text: SHH, FOXA1, AR, PTEN

Caption: Prostate development progresses from the undifferentiated UGS epithelium and stromal cells to the invasion of the mesenchyme by the developing epithelium. The budding and branching of the epithelium form the ductal structures observed in the mature prostate. Although the prostate can remain healthy, over the lifetime of a man there is 1:6 chance of developing prostate cancer. Interestingly, pathways that are essential for prostate development are often re-expressed in prostatic diseases. Although, many different signaling pathways have been implicated in disease and development, here we highlight those pathway where recent progress has been made in links to prostate cancer, particularly those that are target of novel therapeutics that are in clinical trials. The pathways that increase in prostate cancer are in black and those that are repressed or have a loss of expression are shown in grey. Nkx3.1 and Pten, markers of early epithelium and differentiation, are completely absent or have reduced expression in prostate cancer, , . In addition TGFβRII is frequently downregulated in cancer. Pathways such as AR, Shh, PI3K, and Wnt signaling are upregulated in prostate cancer and promote the proliferation and tumor formation, , . AR, Shh, and PI3K pathway are the targets for several drugs that are in clinical trials for prostate cancer, , , , . In addition to signaling pathways, prostate cancer also displays a gene expression profile that is more similar to the developing prostate than the healthy adult prostate. The return to a less differentiated state is a hallmark in many cancers, and the current studies in prostate cancer support the re-expression of many pathways that are important in development.
Paper: Recent advances in prostate development and links to prostatic diseases. Ginny L. Powers, et al. Wiley Interdiscip Rev Syst Biol Med. ;5(2):243-256. PMC3583581, F4
Pathway figure: Recent advances in prostate development and links to prostatic diseases.
